Organism: Homo sapiens
Source: UniProt family, family

Members (8):
1. DISP3, NPC1, NPC1L1, PTCH1, PTCH2, PTCHD1, PTCHD3, PTCHD4

Category: Patched